EEF1B2: innate immunity interactions
Curated in InnateDB. Organism: Homo sapiens.

ADRB2 physically associates with EEF1B2 (physical association). coimmunoprecipitation, epithelial cell, embryonic kidney cell line, PMID 23798571
TPT1 physically associates with EEF1B2 (physical association). anti bait coimmunoprecipitation, epithelial cell, cervical cancer cell line, PMID 14623968